# T-box(Phe) regulon

Organism: Lactobacillus plantarum WCFS1
Source: RegPrecise 3
Regulator type: RNA regulatory element
Size: 2 genes in 1 operons
Method: comparative genomics reconstruction; positions are relative to the first gene's start codon

Regulated operons:
- pheS-pheT. Element: TAAAAGCCTTGACGA... at -280 (score 94.3). Genes: pheS (lp_1558): Phenylalanyl-tRNA synthetase alpha chain (EC 6.1.1.20); pheT (lp_1559): Phenylalanyl-tRNA synthetase beta chain (EC 6.1.1.20).

Biological process: Amino acid metabolism
Effector: Phe-tRNA
Regulator family: RF00230
Regulog: T-box(Phe) - Lactobacillaceae
